A compound

[Properties]
  Formula: C30H46N5O4
  Exact mass: 540.3550
  Mol weight: 540.72

[Reactions]
  Tuberculosinyl diphosphate + Adenosine <=> this compound + Diphosphate (R12669, EC 2.5.1.153)

The compound described above: 1-Tuberculosinyladenosine
KEGG compound C22319

[Cross-references]
  PubChem: 497619679
